INPP5E regulates Hedgehog signalling via ciliary phosphoinositide metabolism
Phosphoinositide lipids in primary cilia biology. Sarah E. Conduit, et al. Biochem J. 2020 Sep 30;477(18):3541-3565. PMC7518857, F6

(A) INPP5E localises to the cilia axoneme and transition zone. In the axoneme INPP5E prevents the accumulation of PtdIns(4,5)P2 via hydrolysis to PtdIns(4)P. At the transition zone INPP5E regulates the local PtdIns(4,5)P2 and PtdIns(3,4,5)P3 levels. Upon Hedgehog stimulation of wild type cells SMO accumulates at the cilium promoting ciliary exit of the negative regulator GPR161 and subsequently Hedgehog target gene expression. (B) In the axoneme of Inpp5e knockout cilia PtdIns(4,5)P2 accumulates. TULP3 binds the increased ciliary PtdIns(4,5)P2 inducing GPR161 accumulation even in the presence of Hedgehog ligand stimulation. PtdIns(4,5)P2 and PIP3 accumulate in the Inpp5e-null transition zone upon Hedgehog pathway activation which is associated with disruption of the transition zone complexes and compromised diffusion barrier retention function. Therefore SMO fails to concentrate in Inpp5e-null cilia. These events contribute to a reduced transcriptional response to Hedgehog stimulation.

Automatic matches of the figure's words to Homo sapiens gene names (unchecked): INPP5E, GPR161, SMO
